Organism: Staphylococcus aureus (strain MSSA476)

Sub-pathway: D-tagatose 6-phosphate from D-galactose 6-phosphate
Step 1 of 1: Galactose-6-phosphate isomerase subunit LacA, gene lacA (SAS2096), UniProt Q6G7B9, EC 5.3.1.26
  aldehydo-D-galactose 6-phosphate = keto-D-tagatose 6-phosphate [RHEA:13033]
  Evidence for the pathway: by sequence model
Step 1 of 1: Galactose-6-phosphate isomerase subunit LacB, gene lacB (SAS2095), UniProt Q6G7C0, EC 5.3.1.26
  aldehydo-D-galactose 6-phosphate = keto-D-tagatose 6-phosphate [RHEA:13033]
  Evidence for the pathway: by sequence model

Pathway: D-galactose 6-phosphate degradation (carbohydrate metabolism) in Staphylococcus aureus (strain MSSA476).
